Pathway: (R)-pantothenate biosynthesis
Organism: Xylella fastidiosa (strain 9a5c)

Class: Cofactor biosynthesis

Sub-pathway: (R)-pantoate from 3-methyl-2-oxobutanoate
Step 1 of 2: 3-methyl-2-oxobutanoate hydroxymethyltransferase, gene panB (XF_0229), UniProt Q9PGR9, EC 2.1.2.11
  (6R)-5,10-methylene-5,6,7,8-tetrahydrofolate + 3-methyl-2-oxobutanoate + H2O = 2-dehydropantoate + (6S)-5,6,7,8-tetrahydrofolate [RHEA:11824]
  Cofactors: Mg(2+)
  Location: Cytoplasm
  Function: Catalyzes the reversible reaction in which hydroxymethyl group from 5,10-methylenetetrahydrofolate is transferred onto alpha-ketoisovalerate to form ketopantoate.
  Evidence for the pathway: by sequence model

Sub-pathway: beta-alanine from L-aspartate
Step 1 of 1: Aspartate 1-decarboxylase, gene panD (XF_0231), UniProt Q9PGR7, EC 4.1.1.11
  L-aspartate + H(+) = beta-alanine + CO2 [RHEA:19497]
  Cofactors: pyruvate
  Location: Cytoplasm
  Function: Catalyzes the pyruvoyl-dependent decarboxylation of aspartate to produce beta-alanine.
  Evidence for the pathway: by sequence model

Sub-pathway: (R)-pantothenate from (R)-pantoate and beta-alanine
Step 1 of 1: Pantothenate synthetase, gene panC (XF_0230), UniProt Q9PGR8, EC 6.3.2.1
  (R)-pantoate + beta-alanine + ATP = (R)-pantothenate + AMP + diphosphate + H(+) [RHEA:10912]
  Location: Cytoplasm
  Function: Catalyzes the condensation of pantoate with beta-alanine in an ATP-dependent reaction via a pantoyl-adenylate intermediate.
  Evidence for the pathway: by sequence model
